MNXR197802: reaction in the MetaNetX namespace

Reaction: GDP + aldehydo-D-glucose + H(+) = GDP-alpha-D-glucose + H2O
Mass and charge balanced.
Compounds:
- GDP (MNXM1103285; chebi:58189), C10H12N5O11P2, charge -3, SMILES NC1=NC2=C(N=CN2[C@@H]2O[C@H](COP(=O)([O-])OP(=O)([O-])[O-])[C@@H](O)[C@H]2O)C(=O)N1
- aldehydo-D-glucose (MNXM1364062; chebi:42758), C6H12O6, charge 0, SMILES O=C[C@H](O)[C@@H](O)[C@H](O)[C@H](O)CO
- H(+) (MNXM1; mnx:PROTON), H, charge 1, SMILES [H+]
- GDP-alpha-D-glucose (MNXM731345; chebi:62230), C16H23N5O16P2, charge -2, SMILES NC1=NC2=C(N=CN2[C@@H]2O[C@H](COP(=O)([O-])OP(=O)([O-])O[C@H]3O[C@H](CO)[C@@H](O)[C@H](O)[C@H]3O)[C@@H](O)[C@H]2O)C(=O)N1
- H2O (WATER; mnx:WATER), H2O, charge 0, SMILES [H]O[H]
EC numbers: 3.6.1

The same reaction in each source database:
- SABIO-RK 14407: H2O + GDPglucose = GDP + Glucose
